Type: protein
Organism: Homo sapiens

Targets:
1. [this protein] up-regulates CTNNB1 (indirect). PMID 21872687
2. [this protein] up-regulates FZD3 by binding. PMID 15578921
3. [this protein] up-regulates LRP5 by binding. PMID 15578921
4. [this protein] up-regulates LRP6 by binding. PMID 15578921

Regulator: WNT10A
Identifier: Q9GZT5
Protein name: Protein Wnt-10a